A compound

## Properties
  Formula: C11H20N4O10P2
  Exact mass: 430.0655
  Mol weight: 430.25

## Reactions
  CTP + 2-Aminoethylphosphonate <=> Diphosphate + this compound (R04247, EC 2.7.7.107, 2.7.7.14)
  this compound + 1,2-Diacyl-sn-glycerol <=> CMP + Diacylglyceryl-2-aminoethylphosphonate (R04920, EC 2.7.8.1)
  this compound + N-Acylsphingosine <=> Ceramide 2-aminoethylphosphonate + CMP (R04921, EC 2.7.8.-)

## Pathways
  Phosphonate and phosphinate metabolism (map00440)
  Metabolic pathways (map01100)

The compound described above: CMP-2-aminoethylphosphonate
KEGG compound C05673
Also called: CMPciliatine

## Cross-references
  PubChem: 7980
  ChEBI: 3276
  PDB-CCD: 0RC[PDBj]
  NIKKAJI: J2.757.165D
